IKK complex recruitment mediated by RIP1

Organism: Homo sapiens
Source: Reactome R-HSA-937041

Receptor-interacting protein 1 (RIP1) mediates the activation of proinflammatory cytokines via intermediate induction of IKK complex in NFkB pathways [Ea et al. 2006]. Poly(I-C) treatment stimulated the recruitment of RIP1, TRAF6, and TAK1 to the TLR3 receptor complex in human embryonic kidney HEK293 transfected with FLAG-tagged TLR3 [Cusson-Hermance et al. 2005]. RIP1 was shown to be dispensable for TRIF-dependent activation of IRF3, which occurs in a TRIF/TBK1/IKKi-dependent manner [Cusson-Hermance et al. 2005, Sato et al. 2003]
References, PMID: 14530355, 16115877, 16603398

Parent pathway: TRIF (TICAM1)-mediated TLR4 signaling

Steps in order:

Step 1: TRIF:activated TLR3/TLR4 complex recruits RIP1
Inputs: TRIF:TRAM:TLR4:LY96:LPS:CD14 [endosome membrane] + 2 RIPK1 [cytosol]
Outputs: RIP1:TRIF:activated TLR4 [endosome membrane]
Inhibitors (-): SARM:TICAM1:activated TLR4 [endosome membrane] | RIPK3 [cytosol]
RIP1 is recruited to the activated TLR receptor by binding to TICAM1(TRIF) via its RHIM motif, followed by its polyubiquitination. Polyubiquitination is possibly mediated by TRAF6 that is also recruited to TICAM1 (Cusson-Hermance N et al. 2005). Other E3-ubiquitin ligases - cIAP1 and cIAP2 - have been reported to promote polyubiquitination of RIP proteins (Bertrand MJM et al. 2011).
RIP3 was shown to inhibit TRIF-induced NFkB activation in dose-dependent manner when overexpressed in HEK293T cells by competing with TRIF to bind RIP1 (Meylan E et al. 2004).
Where:
  TRIF:TRAM:TLR4:LY96:LPS:CD14 = complex of 2 TICAM1, TRAM:TLR4:LY96:LPS:CD14
  TRAM:TLR4:LY96:LPS:CD14 = complex of 2 MyrG-p-S16-TICAM2, TLR4:LY96:LPS:CD14
  MyrG-p-S16-TICAM2: with N-myristoylglycine at 2, O-phospho-L-serine at 16
  TLR4:LY96:LPS:CD14 = complex of 2 TLR4:LY96, 2 GPI-N345-CD14, 2 LPS
  TLR4:LY96 = complex of LY96, TLR4
  GPI-N345-CD14: with N-asparaginyl-glycosylphosphatidylinositolethanolamine at 345
  LPS = lipopolysaccharide
  RIP1:TRIF:activated TLR4 = complex of TRIF:TRAM:TLR4:LY96:LPS:CD14, 2 RIPK1
  SARM:TICAM1:activated TLR4 = complex of TRIF:TRAM:TLR4:LY96:LPS:CD14, SARM-1 (SARM1)
References, PMID: 16246838, 16115877, 15064760, 15814722, 21931591
Follows, from another pathway: TRAM:TLR4:LY96:LPS:CD14 recruits TRIF (TICAM1) (in MyD88-independent TLR4 cascade)
Followed by: step 2
Leads on, in another pathway, to: TLR3-induced ripoptosome assembly (in TLR3-mediated TICAM1-dependent programmed cell death); TLR4-induced ripoptosome assembly (in TRIF-mediated programmed cell death)

Step 2: K63-linked ubiquitination of RIP1 bound to the activated TLR complex
Inputs: 2 K63polyUb [cytosol] + RIP1:TRIF:activated TLR4 [endosome membrane]
Outputs: activated TLR4:TRIF:K63pUb-RIP1 [endosome membrane]
Catalyst: RIP1 ubiqutin ligases [cytosol], ubiquitin-protein transferase activity (EC 6.3.2.19)
RIP1 polyubiquitination was induced upon TNF- or poly(I-C) treatment of the macrophage cell line RAW264.7 and the U373 astrocytoma line (Cusson-Hermance et al 2005). These workers have suggested that RIP1 may use similar mechanisms to induce NF-kB in the TNFR1- and Trif-dependent TLR pathways.
RIP1 modification with Lys-63 polyubiquitin chains was shown to be essential for TNF-induced activation of NF-kB (Ea et al. 2006). It is thought that TRAF family members mediate this Lys63-linked ubiquitination of RIP1 (Wertz et al. 2004, Tada et al 2001, Vallabhapurapu and Karin 2009), which may facilitate recruitment of the TAK1 complex and thus activation of NF-kB. Binding of NEMO to Lys63-linked polyubiquitinated RIP1 is also required in the signaling cascade from the activated receptor to the IKK-mediated NF-kB activation (Wu et al. 2006).
Where:
  activated TLR4:TRIF:K63pUb-RIP1 = complex of TRIF:TRAM:TLR4:LY96:LPS:CD14, 2 K63polyUb-RIPK1
  K63polyUb-RIPK1: with ubiquitinylated lysine at 377
  RIP1 ubiqutin ligases = any of c-IAP1:UBE2D, c-IAP2:UBE2D, TRAF6 E3/E2 ubiquitin ligase complex
  c-IAP1:UBE2D = complex of UBE2D1,2,3:Ubiquitin, BIRC2
  UBE2D1,2,3:Ubiquitin = complex of UBE2D1,2,3, ubiquitin
  UBE2D1,2,3 = any of UBE2D1, UBE2D2, UBE2D3
  ubiquitin = any of RPS27A(1-76), UBA52(1-76), UBB(1-76), UBB(77-152), UBB(153-228), UBC(1-76), UBC(77-152), UBC(153-228), UBC(229-304), UBC(305-380), UBC(381-456), UBC(457-532), UBC(533-608), UBC(609-684)
  c-IAP2:UBE2D = complex of UBE2D1,2,3:Ubiquitin, BIRC3
  TRAF6 E3/E2 ubiquitin ligase complex = complex of UBE2N:UBE2V1, TRAF6
  UBE2N:UBE2V1 = complex of UBE2V1, UBE2N(1-152)
References, PMID: 16115877, 15258597, 16603398, 11479302, 16547522, 21931591
Followed by: step 3
Leads on, in another pathway, to: Nemo subunit of IKK complex binds polyubiquinated RIP1 (in TICAM1, RIP1-mediated IKK complex recruitment)

Step 3: IKBKG subunit of IKK complex binds polyubiquinated RIP1
Inputs: activated TLR4:TRIF:K63pUb-RIP1 [endosome membrane] + CHUK:IKBKB:IKBKG [cytosol]
Outputs: activated TLR4:TRIF:K63pUb-RIP1:IKK complex [endosome membrane]
Structural studies showed that NEMO binds both Lys-63- and linear polyubiquitin chains,both critical for NF-kB activation.
Where:
  CHUK:IKBKB:IKBKG = complex of CHUK, IKBKG, IKBKB
  activated TLR4:TRIF:K63pUb-RIP1:IKK complex = complex of activated TLR4:TRIF:K63pUb-RIP1, CHUK:IKBKB:IKBKG
References, PMID: 16603398, 19185524, 19303852, 16547522

Members (23): BIRC2, BIRC3, CD14, CHUK, IKBKB, IKBKG, LY96, RIPK1, RIPK3, RPS27A, SARM1, TICAM1, TICAM2, TLR4, TRAF6, UBA52, UBB, UBC, UBE2D1, UBE2D2, UBE2D3, UBE2N, UBE2V1